Reduced number of oligodendrocytes
Key event 2223, AOP-Wiki

Level of organisation: Cellular
Upstream events: Altered Liver X receptor activity; Binding of (ant)agonist to peroxisome proliferator–activated receptor alpha; Antagonism, Thyroid Receptor; Altered, cholesterol metabolism
Downstream events: Hypomyelination

Part of:
- Reduced oligodendrocyte differentiation during neurodevelopment leading to impaired learning and memory (AOP 525, as key event)